lucidenic acid N
Mus musculus, Comparative Toxicogenomics Database, MeSH C437028

Lucidenic acid N analog results in increased expression of protein:
- Hmox1 (PMID 25239868)

Effects on cell and tissue processes:
- lucidenic acid N analog inhibits the reaction [Lipopolysaccharides results in increased nitric oxide biosynthetic process], in Macrophages, Cell Line, Tumor (PMID 25239868)
- tin protoporphyrin IX inhibits the reaction [lucidenic acid N analog inhibits the reaction [Lipopolysaccharides results in increased nitric oxide biosynthetic process]], in Macrophages, Cell Line, Tumor (PMID 25239868)
